ZNF513 (Homo sapiens): relations recorded in Comparative Toxicogenomics Database
This database curates links between chemicals and genes. Its gene-to-gene pairs are inferred by rule, often only because both genes are linked to the same chemical, so the cited papers may not show a direct effect.

ZNF513 has its expression controlled by NOG [PMID 27188386].
ZNF513 is affected by CGP 52608 [PMID 28238834]; FR900359 [PMID 37730182]; N(alpha)-methyl-L-tryptophan [PMID 31054353]; acrylamide [PMID 32763439]; all-trans-retinoic acid [PMID 33167477]; aristolochic acid A [PMID 33212167]; benzo[a]pyrene [PMID 20106945]; butanal [PMID 26079696]; caffeine [PMID 35688186]; cyclosporin A [PMID 20106945, 25562108]; dorsomorphin [PMID 27188386]; doxorubicin [PMID 29803840]; quercetin [PMID 21632981]; sunitinib [PMID 31533062]; valproic acid [PMID 23179753, 26272509, 27188386, 29154799].
ZNF513 is in a complex with RORA.